MNXR205744: reaction in the MetaNetX namespace

Reaction: Beta-Adrenergic-Receptor + H(+) + ATP = Phospho-Beta-Adrenergic-Receptor + ADP
Mass and charge balanced.
Compounds:
- Beta-Adrenergic-Receptor (MNXM1563706; vmhM:M00187), C4H6N2O3*2, charge 0, SMILES [*]NC(=O)[C@H](CO)NC([*])=O
- H(+) (MNXM1; mnx:PROTON), H, charge 1, SMILES [H+]
- ATP (MNXM3; chebi:30616), C10H12N5O13P3, charge -4, SMILES NC1=NC=NC2=C1N=CN2[C@@H]1O[C@H](COP(=O)([O-])OP(=O)([O-])OP(=O)([O-])[O-])[C@@H](O)[C@H]1O
- Phospho-Beta-Adrenergic-Receptor (MNXM1563830; vmhM:M02737), C4H7N2O6P*2, charge 0, SMILES [*]NC(=O)[C@H](COP(=O)(O)O)NC([*])=O
- ADP (MNXM40333; chebi:456216), C10H12N5O10P2, charge -3, SMILES NC1=NC=NC2=C1N=CN2[C@@H]1O[C@H](COP(=O)([O-])OP(=O)([O-])[O-])[C@@H](O)[C@H]1O

The same reaction in each source database:
- VMH HMR_9528: h + ATP + Beta-Adrenergic-Receptor => ADP + Phospho-Beta-Adrenergic-Receptor
